A biochemical reaction

Equation
Aldehyde + NAD+ + H2O <=> Carboxylate + NADH + H+

Compounds
* H2O (C00001, H2O)
* NAD+ (C00003, C21H28N7O14P2)
* NADH (C00004, C21H29N7O14P2)
* Carboxylate (C00060, CO2R)
* Aldehyde (C00071, CHOR)
* H+ (C00080, H)

Substrate-product pairs
* NAD+ / NADH (RC00001)
* Carboxylate / Aldehyde (RC00071)

The reaction described above: aldehyde:NAD+ oxidoreductase
KEGG reaction R00538

Enzymes
* aldehyde dehydrogenase (NAD+) (EC 1.2.1.3)
* aldehyde dehydrogenase [NAD(P)+] (EC 1.2.1.5)

Comment
* general reaction
* NADP+ (ec 1.2.1.5, see R00634)

Cross-references
* RHEA: 16188
